enviPath rule polynuclear Aromatic system > 1,2-dioxygenation and cleavage at connecting atom: [O:17]=[#6:1]-1-[c:7]2[c:10][c:11][c:12][c:13][c:8]2-[c:9]2[c:14][c:15][c:16][c:3]([H])[c:2]-12>>[#8]([H])-[c:2]1[c:3](-[#8]([H])([H]))[c:16][c:15][c:14][c:9]1-[c:8]1[c:13][c:12][c:11][c:10][c:7]1-[#6:1](-[#8-])=[O:17]

[O:17]=[#6:1]-1-[c:7]2[c:10][c:11][c:12][c:13][c:8]2-[c:9]2[c:14][c:15][c:16][c:3]([H])[c:2]-12
[#8]([H])-[c:2]1[c:3](-[#8]([H])([H]))[c:16][c:15][c:14][c:9]1-[c:8]1[c:13][c:12][c:11][c:10][c:7]1-[#6:1](-[#8-])=[O:17]